Schizandrin
KEGG compound C17064

Properties:
- Formula: C24H32O7
- Exact mass: 432.2148
- Mol weight: 432.51

Cross-references:
- CAS: 7432-28-2
- PubChem: 96023542
- KNApSAcK: C00034219
- NIKKAJI: J527.346C
